SEED subsystem: Xylose utilization

A scenario is the conversion of a defined substrate into a defined product. Each reaction list is pooled over the scenarios named above it and their alternative paths, so a single conversion may use only some of its reactions.

Scenario: Xylose to Xylulose5P
  NAD + Xylose <=> NADH + H+ + D-Xylonolactone (EC 1.1.1.121, 1.1.1.175)
  H2O + D-Xylonolactone => H+ + D-Xylonate (EC 3.1.1.68)
  D-Xylonate => H2O + 2-Dehydro-3-deoxy-D-pentonate (EC 4.2.1.82)
  Xylose <=> D-Lyxulose (EC 5.3.1.5)
  ATP + D-Lyxulose <=> ADP + H+ + D-Xylulose5-phosphate (EC 2.7.1.17)